L-histidine biosynthesis in Mycolicibacterium smegmatis (strain ATCC 700084 / mc(2)155) (Mycobacterium smegmatis)

Class: Amino-acid biosynthesis

Sub-pathway: L-histidine from 5-phospho-alpha-D-ribose 1-diphosphate
Step 2 of 9: Phosphoribosyl-ATP pyrophosphatase, gene hisE (MSMEG_4181), UniProt A0QZX2, EC 3.6.1.31
  1-(5-phospho-beta-D-ribosyl)-ATP + H2O = 1-(5-phospho-beta-D-ribosyl)-5'-AMP + diphosphate + H(+) [RHEA:22828]
  Location: Cytoplasm
  Evidence for the pathway: by sequence model
Step 3 of 9: Phosphoribosyl-AMP cyclohydrolase, gene hisI (MSMEG_3212), UniProt A0QX88, EC 3.5.4.19
  1-(5-phospho-beta-D-ribosyl)-5'-AMP + H2O = 1-(5-phospho-beta-D-ribosyl)-5-[(5-phospho-beta-D-ribosylamino)methylideneamino]imidazole-4-carboxamide [RHEA:20049]
  Cofactors: Mg(2+), Zn(2+)
  Location: Cytoplasm
  Function: Catalyzes the hydrolysis of the adenine ring of phosphoribosyl-AMP.
  Evidence for the pathway: by sequence model
Step 5 of 9: Imidazole glycerol phosphate synthase subunit HisF, gene hisF (MSMEG_3211), UniProt A0QX87, EC 4.3.2.10
  5-[(5-phospho-1-deoxy-D-ribulos-1-ylimino)methylamino]-1-(5-phospho-beta-D-ribosyl)imidazole-4-carboxamide + L-glutamine = D-erythro-1-(imidazol-4-yl)glycerol 3-phosphate + 5-amino-1-(5-phospho-beta-D-ribosyl)imidazole-4-carboxamide + L-glutamate + H(+) [RHEA:24793]
  Location: Cytoplasm
  Function: IGPS catalyzes the conversion of PRFAR and glutamine to IGP, AICAR and glutamate. The HisF subunit catalyzes the cyclization activity that produces IGP and AICAR from PRFAR using the ammonia provided by the HisH subunit.
  Evidence for the pathway: by sequence model
Step 6 of 9: Imidazoleglycerol-phosphate dehydratase, gene hisB (MSMEG_3207), UniProt A0QX83, EC 4.2.1.19
  D-erythro-1-(imidazol-4-yl)glycerol 3-phosphate = 3-(imidazol-4-yl)-2-oxopropyl phosphate + H2O [RHEA:11040]
  Location: Cytoplasm
  Evidence for the pathway: by sequence model
Step 7 of 9: Histidinol-phosphate aminotransferase, gene hisC (MSMEG_3206), UniProt A0QX82, EC 2.6.1.9
  L-histidinol phosphate + 2-oxoglutarate = 3-(imidazol-4-yl)-2-oxopropyl phosphate + L-glutamate [RHEA:23744]
  Cofactors: pyridoxal 5'-phosphate
  Evidence for the pathway: by sequence model
